Organism: Shewanella sp. (strain W3-18-1)

Member: Cysteine desulfurase IscS, gene iscS (Sputw3181_1862), UniProt A1RJ52, EC 2.8.1.7
  (sulfur carrier)-H + L-cysteine = (sulfur carrier)-SH + L-alanine [RHEA:43892]
  Cofactors: pyridoxal 5'-phosphate
  Location: Cytoplasm
  Function: Master enzyme that delivers sulfur to a number of partners involved in Fe-S cluster assembly, tRNA modification or cofactor biosynthesis. Catalyzes the removal of elemental sulfur atoms from cysteine to produce alanine. Functions as a sulfur delivery protein for Fe-S cluster synthesis onto IscU, an Fe-S scaffold assembly protein, as well as other S acceptor proteins.
  Evidence for the pathway: by sequence model

Pathway: iron-sulfur cluster biosynthesis (cofactor biosynthesis) in Shewanella sp. (strain W3-18-1).
